SynGO synapse annotation of Dag1
Organism: Rattus norvegicus
Type: Gene Ontology causal activity model
Rationale: Fig 2; Confocal images of DAG1 distribution in the rat retina shows that DAG1 is expressed in synapses of cone cells. Literal: " In the obliquely cut sections, larger immunostaining dots were definitely recognized at higher magnifications (Figure 2C). Small dots may represent rod spherules and large ones cone pedicles. These findings were consistent with that of the dystrophin immunostaining pattern (Schmitz et al. 1993; Ueda et al. 1997). Therefore, b-DG has both synaptic and nonsynaptic localization." Fig 6; Immunolocalization of DAG1 in the cone cell membrane of the flat synapse. Literal: "Cone cells have two synapses, an invaginated synapse and a flat synapse (Figure 6). Invaginated synapses have horizontal cell processes and synaptic ribbons, but flat synapses have neither. Cone cell membranes facing the bipolar cell processes showed high electron density at both synapses as well as at the rod cell membrane. The inset to Figure 6 shows beta-DG immunoreactivity at a flat synapse under the cone cell membrane.". Experimental description: The experiments were done in rat Literal: "Animals and Tissue Preparations Three adult male Wistar rats were used in the present study."

Annotated activities:
1. activity of Dag1 [PMID 9446825]
   occurs in: postsynaptic cytosol (part of glutamatergic synapse (part of retina)) [PMID 9446825]

Gene products: Dag1